Pathway figure: The Wnt/Beta-catenin signaling pathway by neddylation and its carcinogenic mechanisms
Paper: The role of neddylation in colorectal cancer and its therapeutic potential. Chen Mi, et al. Discov Oncol. 2026 Dec;17(NA). PMC12816487, F3
Candidate Homo sapiens genes, from OCR of the figure and alias matching: APC, CTNNB1, LRP6, LRP5, SIAH1, BTRCP1, CCND1

Caption: Regulation of the Wnt/β-catenin signaling pathway by neddylation and its carcinogenic mechanisms. In colorectal cancer, neddylation and ubiquitination cooperatively regulate β-catenin stability: in addition to its classical degradation by the APC–Axin–GSK3–CK1 destruction complex, β-TrCP1-mediated ubiquitination, β-TrCP2-mediated neddylation, and CSN5-dependent control of NEDD8-modified components of the pathway together modulate Wnt target gene transcription (such as c-MYC and Cyclin D1) and thereby promote tumor progression. Created with BioGDP.com [51]
